Curated chemical-gene interactions, Comparative Toxicogenomics Database
Organism: Chrysemys picta

Interactions in context:
- the compound inhibits the reaction [[6-fluorotestosterone co-treated with Norgestrel] binds to and results in increased activity of AR protein] (PMID 33049310)
- the compound binds to and results in decreased activity of ESR1 protein (PMID 33049310)
- the compound inhibits the reaction [Hexestrol binds to and results in increased activity of ESR1 protein] (PMID 33049310)

Compound: afimoxifene (MeSH C016601)
